One subsystem of iCN718, a genome-scale metabolic model of Acinetobacter baumannii AYE: 2 reactions and 5 genes.

- L-Aspartate [extracellular space] + H+ [extracellular space] -> L-Aspartate [cytosol] + H+ [cytosol]. L aspartate reversible transport via proton symport, encoded by ABAYE_RS16630.
- L-Aspartate [extracellular space] + ATP C10H12N5O13P3 [cytosol] + H2O [cytosol] -> ADP C10H12N5O10P2 [cytosol] + L-Aspartate [cytosol] + H+ [cytosol] + Phosphate [cytosol]. L-aspartate transport via ABC system (EC 3.6.3.21), encoded by artP and ABAYE_RS10980 and ABAYE_RS10985 and ABAYE_RS10975.

Subsystem: ASP transport